APOL4: pathway-derived functional interactions
Reactome functional interaction network. Organism: Homo sapiens.

APOL4 is acted on by [expression control] HNF4A.